EC 1.1.1.403: D-threitol dehydrogenase (NAD(+))

Reaction catalysed:
- D-threitol + NAD(+) = D-erythrulose + NADH + H(+)
Comments:
- The enzyme, characterized from the bacterium Mycobacterium smegmatis, participates in the degradation of D-threitol.
Class: Oxidoreductases (EC 1.-.-.-) > Acting on the CH-OH group of donors (EC 1.1.-.-) > With NAD(+) or NADP(+) as acceptor (EC 1.1.1.-)
Rhea reactions: D-threitol + NAD(+) = D-erythrulose + NADH + H(+) (RHEA:48748)
Pathways recorded on its proteins:
- Carbohydrate metabolism; D-threitol degradation (1)

Swiss-Prot proteins (1 in 1 organisms):
- Mycolicibacterium smegmatis (strain ATCC 700084 / mc(2)155) (Mycobacterium smegmatis): dthD (A0QYC2)
